Organism: Homo sapiens

Ligands in cell-cell communication lists:
1. BMP2 (Bone morphogenetic protein 2): listed by Cellinker (via LIANA)
2. SLIT2 (Slit homolog 2 protein): listed by Cellinker (via LIANA)

Receptor: GREM1
Protein name: Gremlin-1